Organism: Helicobacter pylori (strain ATCC 700392 / 26695) (Campylobacter pylori)

Sub-pathway: phosphatidylethanolamine from CDP-diacylglycerol
Step 2 of 2: Phosphatidylserine decarboxylase proenzyme, gene psd (HP_1357), UniProt O25911, EC 4.1.1.65
  a 1,2-diacyl-sn-glycero-3-phospho-L-serine + H(+) = a 1,2-diacyl-sn-glycero-3-phosphoethanolamine + CO2 [RHEA:20828]
  Cofactors: pyruvate
  Location: Cell membrane; Peripheral membrane protein
  Evidence for the pathway: by sequence model

Pathway: phosphatidylethanolamine biosynthesis (phospholipid metabolism) in Helicobacter pylori (strain ATCC 700392 / 26695) (Campylobacter pylori).
